Organism: Saccharomyces cerevisiae S288c
Source: YEASTRACT+
Targets: 87 genes: 0 with DNA binding evidence, 87 with expression evidence, 0 with both
Sign: positive means that the factor raises the gene's expression

Microarray analysis - WT vs TF Deletion (indirect evidence; Reimand 2010, PMID 20385592). Strain BY4741; S288C; R1158. Condition: Standard YPD conditions Dataset ewxtracted from The Longhorn Array Database (LAD). Transcription factor gene deletion. Genes negatively regulated (26):
PHO89, RPS14A, RPS29B, DAS2, YDR102C, PHM6, ZRT1, YGR064W, RPS27B, SPL2, CBP1, ELO1, RPA12, RPL14A, RQT4, THI73, SPE4, RPS28B, APT1, RCH1, YNL143C, AAH1, IZH4, IZH2, RPL33A,
YPR044C

Microarray analysis - WT vs TF Deletion (indirect evidence; Reimand 2010, PMID 20385592). Strain BY4741; S288C; R1158. Condition: Standard YPD conditions Dataset ewxtracted from The Longhorn Array Database (LAD). Transcription factor gene deletion. Genes positively regulated (61):
NAT1, RAD23, YFR006W, SPC105, BUD9, YSC84, ARG4, ASG1, ASF1, BAT2, ALT1, YLR152C, TOS4, VPS34, LCB5, YLR345W, BUD8, MAG2, ERO1, MSN2, UBX4, MUB1, MYO5, CVM1, HSC82,
YNL338W, FKH2, YDJ1, COG5, BDP1, SIS1, CIT1, MCH4, HMI1, YOL075C, STI1, EXO1, AKR2, HIR2, WHI2, UFE1, PTC5, TRE2, SCD5, YOR366W, NDD1, ALD4, APM1, HSP82, GCR1,
SWI1, PDH1, GLN1, SEC8, AST1, PEP8, YOR343W-B, YBL101W-A, YHR214C-C, YLR410W-B, YOR192C-B

Regulon: NSI1 regulon
Systematic name: YDR026C
Product: Nsi1p
